Type: protein
Organism: Homo sapiens

Targets:
- [this protein] up-regulates IL2RA by binding. PMID 16477002
- [this protein] up-regulates IL2RB by binding. PMID 16477002
- [this protein] up-regulates IL2RG by binding. PMID 16477002
- [this protein] increases the expression of NAB2 by transcriptional regulation (indirect). PMID 22128144
- [this protein] represses the expression of TNFSF10 by transcriptional regulation (indirect). PMID 22128144

Regulator: IL2
Identifier: P60568
Protein name: Interleukin-2